HTR1D-mediated serotonin signaling via G-alpha-i (inhibitory), inhibiting adenylate cyclase) (Human).
GO-CAM causal activity model. Organism: Homo sapiens.
Gene products: ADCY6, GNAI1, HTR1D

Activities in causal order:
1. Gi/o-coupled serotonin receptor activity, enabled by HTR1D [direct assay: PMID 33762731]
   input: GNAI1 [PMID 33762731]
   occurs in: plasma membrane [PMID 1652050]
   part of: adenylate cyclase-inhibiting serotonin receptor signaling pathway [PMID 33762731]
   small-molecule activator (+): serotonin(1+)
   directly positively regulates (+) step 2 (GNAI1 G protein activity) [direct assay: PMID 33762731]
2. G protein activity, enabled by GNAI1 [direct assay: PMID 33762731]
   occurs in: cytoplasmic side of plasma membrane [PMID 17635935]
   part of: adenylate cyclase-inhibiting serotonin receptor signaling pathway [PMID 33762731]
   directly negatively regulates (-) step 3 (ADCY6 adenylate cyclase activity) [sequence similarity: GO_REF:0000024]
3. adenylate cyclase activity, enabled by ADCY6 [direct assay: PMID 17916776, PMID 23842570]
   output: 3',5'-cyclic AMP [PMID 17916776, PMID 23842570]
   part of: adenylate cyclase-inhibiting serotonin receptor signaling pathway [GO_REF:0000024]